SMNDC1 (survival motor neuron domain containing 1)
Signalling relations curated in SPIKE. Organism: Homo sapiens.

Interacts with: SF3B3 (Y2H) [PMID 17145710, 17353931]; SF3A2 [PMID 17332742]; PPAN (Y2H) [PMID 17145710, 17353931]; KPNB1 (Y2H) [PMID 15494309, 17145710]; MAPKAPK2 (Y2H) [PMID 17145710]; PREX1 (IP) [PMID 17353931]; RPL3 (IP) [PMID 17353931]; SNRPB (Y2H) [PMID 17145710]; SNRPA1 (Y2H) [PMID 17145710]; CDK5RAP3 (Y2H) [PMID 17145710, 17353931]; SF3B6 (Y2H) [PMID 17145710, 17353931]; RRP1B (Y2H) [PMID 17145710, 17353931]; SF3B4 (Y2H) [PMID 17145710, 17353931]; SF3A3 (IP) [PMID 17353931]; EWSR1 (Y2H) [PMID 17145710, 17353931]; SF3B2 (Y2H) [PMID 17145710, 17353931]; GNL3 (Y2H) [PMID 17145710, 17353931]; WWC3 (Y2H) [PMID 17145710, 17353931]; TSR1 (Y2H) [PMID 17145710, 17353931]; MRM3 (Y2H) [PMID 17145710, 17353931]; ITSN1 (Y2H) [PMID 17145710, 17353931]; SF3B1 (Y2H) [PMID 17145710, 17353931]; PDCD7 (Y2H) [PMID 17145710, 17353931]; DDX21 (Y2H) [PMID 17145710, 17353931]; IFT88 (Y2H) [PMID 17145710, 17353931]
Interacts with: TRRAP (Y2H) [PMID 17145710, 17353931]; FDFT1 (IP) [PMID 17353931]; RUVBL1 (IP) [PMID 17353931]; DDX50 (Y2H) [PMID 17145710]